# DREAM complex subunits
Organism: Homo sapiens
Source: HGNC, mainclass

Members (7):
1. E2F4, E2F5, RBL1, RBL2, TFDP1, TFDP2, TFDP3